Transcription factor: Ube2k (ubiquitin-conjugating enzyme E2K)
Species: Mus musculus
Database: TRRUST v2
Content: regulatory links found by sentence-based text mining and checked by hand

Targets, direction not stated (1):
- Nfe2l2 (nuclear factor, erythroid derived 2, like 2): PMID 23441843
